Enterobacterial common antigen biosynthesis in Shigella dysenteriae serotype 1 (strain Sd197)

Class: Bacterial outer membrane biogenesis

Member: TDP-N-acetylfucosamine:lipid II N-acetylfucosaminyltransferase, gene wecF (SDY_3955), UniProt Q329X1, EC 2.4.1.325
  beta-D-ManNAcA-(1->4)-alpha-D-GlcNAc-di-trans,octa-cis-undecaprenyl diphosphate + dTDP-4-acetamido-4,6-dideoxy-alpha-D-galactose = alpha-D-FucNAc4-(1->4)-beta-D-ManNAcA-(1->4)-D-GlcNAc-undecaprenyl diphosphate + dTDP + H(+) [RHEA:28759]
  Location: Cell inner membrane; Peripheral membrane protein
  Evidence for the pathway: by sequence model
Member: UDP-N-acetyl-D-mannosaminuronic acid transferase, gene wecG (SDY_3953), UniProt Q329X3, EC 2.4.1.180
  UDP-N-acetyl-alpha-D-mannosaminouronate + N-acetyl-alpha-D-glucosaminyl-di-trans,octa-cis-undecaprenyl diphosphate = beta-D-ManNAcA-(1->4)-alpha-D-GlcNAc-di-trans,octa-cis-undecaprenyl diphosphate + UDP + H(+) [RHEA:28366]
  Evidence for the pathway: by sequence model
Member: Probable ECA polymerase, gene wzyE (SDY_3954), UniProt Q329X2
  Location: Cell inner membrane; Multi-pass membrane protein
  Function: Probably involved in the polymerization of enterobacterial common antigen (ECA) trisaccharide repeat units.
  Evidence for the pathway: by sequence model
